Major pathway of the conversion of propionyl-CoA into succinyl-CoA
Genetic and Genomic Systems to Study Methylmalonic Acidemia. R.J. Chandler, et al. Mol Genet Metab. ;86(1-2):34-43. PMC2657357, F1

Major pathway of the conversion of propionyl-CoA into succinyl-CoA. The precursors are indicated with their approximated contribution to whole body propionate metabolism. The biotin-dependent enzyme, propionyl-CoA carboxylase, converts propionyl-CoA into D-methylmalonyl-CoA that is then racemized into L-methylmalonyl-CoA and isomerized into succinyl-CoA, a Krebs cycle intermediate. The location of the D-methylmalonyl-CoA hydrolase is indicated as are minor pathways of propionyl-CoA metabolism, such as the glycine conjugation pathway and 2-methylcitrate formation. The L-methylmalonyl-CoA mutase reaction requires adenosylcobalamin, an activated form of vitamin B12. The formation of adenosylcobalamin requires intracellular metabolism as outlined in the next figure.

Automatic matches of the figure's words to Homo sapiens gene names (unchecked): PCCA, MMD, NR4A3, PCCB
